Porphyrin and chlorophyll metabolism - general in Dolosigranulum pigrum
Subsystem of iDPM21RW: Model of Dolosigranulum pigrum 83VPs KB5 (BioModels MODEL2012220003), a genome-scale metabolic model of Dolosigranulum pigrum. It holds 9 reactions and 1 gene.

1. Ferrochelatase, EC 4.99.1.1
   Fe2+ + Protoporphyrin → 2 H+ + Protoheme  (cytosol)
   Rhea 22584, 22586; KEGG R00310; MetaNetX MNXR99471

2. Ferroxidase, EC 1.16.3.1
   4 Fe2+ + 4 H+ + O2 → 4 Fe3+ + 2 H2O  (periplasm)
   Rhea 11150, 11151; KEGG R00078; MetaNetX MNXR99561

3. Glutamate-1-semialdehyde aminotransferase, EC 5.4.3.8
   L-Glutamate 1-semialdehyde ⇌ 5-Amino-4-oxopentanoate  (cytosol)
   Rhea 14265, 14266; KEGG R02272; MetaNetX MNXR99850

4. Porphobilinogen synthase, EC 4.2.1.24
   2 5-Amino-4-oxopentanoate → H+ + 2 H2O + Porphobilinogen  (cytosol)
   Rhea 24066, 24067; KEGG R00036; MetaNetX MNXR103095

5. Hydroxymethylbilane synthase, EC 2.5.1.61, 4.3.1.8
   H2O + 4 Porphobilinogen → Hydroxymethylbilane + 4 Ammonium  (cytosol)
   Rhea 13188, 13187; KEGG R00084; MetaNetX MNXR100658

6. Uroporphyrinogen-III synthase, EC 4.2.1.75
   Hydroxymethylbilane → H2O + Uroporphyrinogen III  (cytosol)
   Rhea 18968, 18966; KEGG R03165; MetaNetX MNXR105139

7. Uroporphyrinogen decarboxylase (uroporphyrinogen III), EC 4.1.1.37
   4 H+ + Uroporphyrinogen III → 4 CO2 + Coproporphyrinogen III  (cytosol)
   Rhea 19865, 19868; KEGG R03197; MetaNetX MNXR105140

8. Glutamyl-tRNA reductase, EC 1.2.1.70
   L-Glutamyl-tRNA(Glu) + H+ + NADPH → L-Glutamate 1-semialdehyde + NADP+ + TRNA (Glu)  (cytosol)
   KEGG R04109; MetaNetX MNXR100294

9. Glutamyl-tRNA synthetase, EC 6.1.1.17, 6.1.1.24, 6.1.1.-
   ATP + L-Glutamate + TRNA (Glu) → AMP + L-Glutamyl-tRNA(Glu) + Diphosphate  (cytosol)
   Genes: WP_143332999.1
   KEGG R05578; MetaNetX MNXR100295